Reaction: mycothiol:NAD(P)+ oxidoreductase
KEGG reaction R06289
Also called: mycothione reductase

Equation
2 Mycothiol + NAD+ <=> Mycothione + NADH + H+

Compounds
NAD+ (C00003, C21H28N7O14P2)
NADH (C00004, C21H29N7O14P2)
H+ (C00080, H)

Substrate-product pairs
NAD+ / NADH (RC00001)

Enzymes
mycothione reductase (EC 1.8.1.15)

Comment
Same as: R05715
